Organism: Homo sapiens
Source: PhosphoSitePlus regulatory sites

Modified sites with a known effect (4):
- T194 phosphorylation: NMMDILTtPSMAKPR | domain Pkinase | function: activity, induced; intracellular localization | process: cell cycle regulation | PMID 24391510
- T299 phosphorylation: QSRKRLAtSSASSQS | function: protein degradation; enzymatic activity, induced | process: cell cycle regulation; carcinogenesis, induced | PMID 32123010
- T860 phosphorylation: QPDDETDtSYFEARN | function: protein conformation | PMID 21444715
- S875 phosphorylation: TAQHLTVsGFSL___ | function: protein conformation; phosphorylation; enzymatic activity, induced | process: cell cycle regulation | protein binding: RSK2 (induced) | note: phosphorylation induces intramolecular interaction, which inhibits dephosphorylation at the same phospho site. | PMID 21444715; 27563826

Protein: MASTL (microtubule associated serine/threonine kinase like)
Protein type: EC 2.7.11.1; KINASE; Kinase, protein; Protein kinase, AGC; Protein kinase, Ser/Thr (non-receptor)
UniProt: Q96GX5
